1'-Hydroxyversicolorone (cpd31146) in ModelSEED biochemistry

formula C20H16O8, charge 0, mass 384.0845; SMILES CC(=O)CC[C@H]1c2c(cc3c(c2O)C(=O)c2c(O)cc(O)cc2C3=O)O[C@@H]1O; InChIKey JGXCLZAVTLWCBF-LXGOIASLSA-N

Synonyms: (2S,3S)-2,4,6-trihydroxy-5,10-dioxo-3-(3-oxobutyl)-2,3,5,10-tetrahydroanthra[2,3-b]furan-8-olate; Hydroxyversicolorone

KEGG C20503; ChEBI 77907

Formed in:
- NADP + Versicolorone <=> NADPH + 1'-Hydroxyversicolorone (rxn39957, EC 1.1.1.353)
- NADPH + O2 + H+ + (1'S,5'S)-averufin => H2O + NADP + 1'-Hydroxyversicolorone (rxn40267)
Consumed in:
- NADPH + O2 + H+ + 1'-Hydroxyversicolorone => H2O + NADP + Versiconal hemiacetal acetate (rxn40268)